JAK1: pathway-derived functional interactions
Reactome functional interaction network. Organism: Homo sapiens.

- JAK1 acts on [activation, catalysis, inhibition, same complex, same reaction, shared input] PTPN6.
- JAK1 acts on [activation, catalysis, same complex, shared input] MAPK1, MAPK3.
- JAK1 acts on [activation, catalysis] HRAS, KRAS, NRAS.
- JAK1 acts on [activation, same complex, same reaction, shared input] SOCS3.
- JAK1 acts on [activation, same complex, shared input] CBL, GAB2, GRB2, PIK3CA, PIK3R1, SHC1, SOS1.
- JAK1 acts on [activation, same reaction] MAP2K1, MAP2K2.
- JAK1 acts on [activation] AKT1, CALM3, ETS1, FOXO1, GAB1, IKZF3, MAP2K6, MAP3K1, MAP3K11, MAPK11, MAPK14, MAPK8, MAPK9, MITF, PIAS1, PIAS3, PRKCB, PRKCE, PRKCZ, SGMS1, SMPD1, UGCG, VAV1, YBX1.
- JAK1 acts on [catalysis, inhibition, same complex, same reaction, shared input] IL6, IL6R, IL6ST.
- JAK1 acts on [catalysis, inhibition, same complex, shared input] IFNAR1, STAT2, TYK2.
- JAK1 acts on [catalysis, shared input] UBE2D1, UBE2D2, UBE2D3.
- JAK1 acts on and is acted on by [activation, catalysis] CAMK2A, CAMK2B, CAMK2D, CAMK2G.
- JAK1 acts on and is acted on by [activation] RHOA.
- JAK1 acts on and is acted on by [catalysis, same complex, shared input] CSF3, CSF3R, HCK, IFNAR2, IFNG, IFNGR1, IFNGR2, JAK2, LYN, SYK.
- JAK1 acts on and is inhibited (-) by [activation, inhibition, same complex, same reaction, shared input] SOCS1.
- JAK1 acts on and is inhibited (-) by [activation, inhibition, same complex, shared input] DOK2.
- JAK1 acts on and is inhibited (-) by [catalysis, inhibition, shared input] RPS27A, UBA52, UBB, UBC.
- JAK1 inhibits (-) [inhibition, same complex, same reaction, shared input] IL2RG, JAK3.
- JAK1 inhibits (-) [inhibition, same complex, shared input] IL2, IL2RA.
- JAK1 inhibits (-) and is acted on by [catalysis, inhibition] PRKCD.
- JAK1 is acted on by [activation, catalysis, inhibition, same complex, shared input] IFNA1, IFNA10, IFNA14, IFNA16, IFNA17, IFNA2, IFNA21, IFNA4, IFNA5, IFNA6, IFNA7, IFNA8, IFNB1, STAT3, STAT5A, STAT5B.
- JAK1 is acted on by [activation, catalysis] PDGFRA.
- JAK1 is acted on by [activation, same complex, shared input] PTPN2.
- JAK1 is acted on by [catalysis, same complex, shared input] ISG15.
- JAK1 is acted on by [catalysis, shared input] ARIH1, HERC5, UBE2L6.
- JAK1 is acted on by [catalysis] PDGFA, PDGFD, PDGFRB, PTPN1, USP18.
- JAK1 is functionally linked, without direction, to [activation, catalysis, inhibition, same complex, shared input] PTPN11, STAT1.
- JAK1 is functionally linked, without direction, to [activation, inhibition, same complex, shared input] STAT6.
- JAK1 is functionally linked, without direction, to [same complex, same reaction, shared input] IL2RB, IL4, IL4R, LCK, RAF1.
- JAK1 is functionally linked, without direction, to [same complex, same reaction] LMO4.
- JAK1 is functionally linked, without direction, to [same complex, shared input] CLCF1, CNTF, CNTFR, CRLF1, CTF1, CUL5, EBI3, ELOB, ELOC, FES, IFNL1, IFNL2, IFNL3, IFNLR1, IL10, IL10RB, IL11, IL11RA, IL12A, IL12RB2, IL13, IL13RA1, IL15, IL15RA, IL19, IL20, IL20RA, IL20RB, IL21, IL22RA1, IL24, IL26, IL31, IL31RA, IL7, IL7R, IL9, IL9R, INPP5D, INPPL1, IRS1, IRS2, LIF, LIFR, LRPPRC, OSM, OSMR, PIK3CB, PIK3CD, PTK2B, RNF7, SOCS2, STAM, STAM2, STAT4.
- JAK1 is functionally linked, without direction, to [same complex] FYN, IL10RA, IL12B, IL12RB1, IL21R.
- JAK1 is functionally linked, without direction, to [same reaction] CD40LG.
- JAK1 is inhibited by (-) [inhibition, same complex, same reaction] CISH.
- JAK1 is inhibited by (-) [inhibition, same complex, shared input] IL22, IL27, IL27RA.
- JAK1 is inhibited by (-) [inhibition] IL22RA2, PTPRE, RASA1, SOCS4, SOCS5, SOCS6.